Klk4
Organism: Mus musculus
Protein name: Kallikrein-4

Receptors in cell-cell communication lists:
1. F2r (Proteinase-activated receptor 1): listed by CellChatDB v2; KLK signalling; secreted signaling; PMID 35102281
2. F2rl1 (Proteinase-activated receptor 2): listed by CellChatDB v2; KLK signalling; secreted signaling; PMID 35102281